Complex: CatSper1-CatSpere-CatSperz complex
Species: Mus musculus
Database: CORUM
Description: Gm7068 (CatSpere) and Tex40 (CatSperz) genes encode novel subunits of a 9-subunit CatSper ion channel complex (PMID:28226241).
Synonyms: CatSper1-CatSper(epsilon)-CatSper(zeta) complex
Functions: flagellated sperm motility; sperm principal piece; spermatogenesis
Cell line: Sperm cells
Purification: mass spectrometry studies of complexes
Reference: PMID 28226241

Subunits (3):
- Catsper1 (cation channel, sperm associated 1): Cation channel sperm-associated protein 1
- Catspere1 (cation channel sperm associated auxiliary subunit epsilon 1): Cation channel sperm-associated protein subunit epsilon
- Catsperz (cation channel sperm associated auxiliary subunit zeta): Cation channel sperm-associated protein subunit zeta
